REL (v-rel reticuloendotheliosis viral oncogene homolog (avian))
Signalling relations curated in SPIKE. Organism: Homo sapiens.

- Member of: NFkB_sub_II (family)
- Upstream: NKRF inhibits (-) REL [Nourbakhsh 1999, PMID 10562553]
- Downstream: REL activates (+) IL12A by transcription regulation [Sanjabi 2005, PMID 16166378]
- Interacts with: NFKB2 (Y2H) [PMID 14743216, 15140884, 17145710]; RELA (Y2H) [PMID 8152812, 14743216, 17145710]; WDR37 (Y2H) [PMID 17145710]; GAPDH (Y2H) [PMID 17145710]; NFKB1 (Y2H) [PMID 14743216, 15143182, 17145710]; HSPA8 (Y2H) [PMID 17145710]; CLTC (Y2H) [PMID 17145710]; HSPA5 (Y2H) [PMID 17145710]; TNIP2 (Y2H) [PMID 14743216, 17145710]; FKBP5 (Y2H) [PMID 17145710]; UACA (Y2H) [PMID 17145710]; NOTCH1 (IP) [PMID 16319921]; ACTB (Y2H) [PMID 17145710]; C1QBP (Y2H) [PMID 17145710]; TUBA3C (Y2H) [PMID 17145710]; TBP (IP) [PMID 16713569]; NFKBIA (Y2H) [PMID 14743216, 17145710]; HSPA9 (Y2H) [PMID 17145710]; HSPA1A (Y2H) [PMID 17145710]; NKRF (IP) [PMID 10562553]; HNRNPH1 (Y2H) [PMID 17145710]; NFKBIE (Y2H) [PMID 9135156, 14743216, 17145710]; NFKBIB (Y2H) [PMID 14743216, 17145710]; PAPOLA (Y2H) [PMID 14743216, 17145710]; HSPA1L (Y2H) [PMID 17145710]
- Interacts with: HSPA6 (Y2H) [PMID 17145710]; MAP3K8 (Y2H) [PMID 9950430, 14743216, 17145710]